Data on one enzyme class from the literature (BRENDA)

Natural substrates and products:
- propanoyl-CoA + succinate -> propanoate + succinyl-CoA; Escherichia coli, Escherichia coli 1655, Mytilus edulis [Haller 2000, Schulz 1983]

Substrates and products:
- the enzyme also catalyzes the acetate:succinate CoA-transferase reaction; Fasciola hepatica [van Grinsven 2009]
- the enzyme can also use acetate and acetyl-CoA as substrate instead of propionate and propanoyl-CoA, respectively. The enzyme does not catalyze transfer from acetyl-CoA to methylmalonate, from beta-hydroxy-beta-methylglutaryl-CoA to acetate or from acetoacetyl-CoA to succinate; Propionibacterium freudenreichii subsp. shermanii, Propionibacterium freudenreichii subsp. shermanii 52W [Schulman 1975]
- the enzyme does not catalyse the transfer of CoA from succinyl-CoA to acetoacetate. The enzyme does not catalyse the transfer of CoA from acetyl-CoA to methylmalonate, acetoacetate, formate, or fluoroacetate, or from 3-hydroxy-3-methylglutaryl-CoA to acetate; Propionibacterium freudenreichii subsp. shermanii, Propionibacterium freudenreichii subsp. shermanii 52W [Allen 1964]
- acetate + succinyl-CoA <=> acetyl-CoA + succinate; Propionibacterium freudenreichii subsp. shermanii, Propionibacterium freudenreichii subsp. shermanii 52W [Allen 1964]
- acetyl-CoA + succinate -> acetate + succinyl-CoA; Mytilus edulis [Schulz 1983]
- propanoate + succinyl-CoA <=> propanoyl-CoA + succinate; Propionibacterium freudenreichii subsp. shermanii, Propionibacterium freudenreichii subsp. shermanii 52W [Allen 1964, Schulman 1975]
- propanoyl-CoA + succinate -> propanoate + succinyl-CoA; Cutibacterium granulosum, Cutibacterium granulosum VPI 0507 [Zhang 2021]
- propanoyl-CoA + succinate <=> propanoate + succinyl-CoA; Propionibacterium freudenreichii subsp. shermanii, Propionibacterium freudenreichii subsp. shermanii 52W, Fasciola hepatica [Allen 1964, Schulman 1975, van Grinsven 2009]

Metals and ions:
- Mg2+ (5 mM used in assay conditions); Mytilus edulis [Schulz 1983]

Activators (+):
- not activated by malate, ADP, or phosphate; Mytilus edulis [Schulz 1983]

KM:
- 0.0071 mM for propanoyl-CoA (at pH 7.0 and 25°C); Escherichia coli [Haller 2000]
- 0.0625 mM for propanoate (at pH 8.0 and 25°C); Propionibacterium freudenreichii subsp. shermanii [Schulman 1975]
- 0.068 mM for succinyl-CoA (at pH 8.0 and 25°C); Propionibacterium freudenreichii subsp. shermanii [Schulman 1975]
- 0.068 mM for succinyl-CoA (with propanoate as cosubstrate, at pH 7.8 and 25°C); Propionibacterium freudenreichii subsp. shermanii [Allen 1964]
- 0.13 mM for succinyl-CoA (with acetate as cosubstrate, at pH 8.0 and 25°C); Propionibacterium freudenreichii subsp. shermanii [Allen 1964]
- 0.62 mM for propanoate (at pH 7.8 and 25°C); Propionibacterium freudenreichii subsp. shermanii [Allen 1964]
- 7 mM for acetate (with acetate as cosubstrate, at pH 8.0 and 25°C); Propionibacterium freudenreichii subsp. shermanii [Allen 1964]

kcat:
- 0.72 s-1 for propanoyl-CoA (at pH 7.0 and 25°C); Escherichia coli [Haller 2000]

kcat/KM:
- 100 mM-1 s-1 for propanoyl-CoA (at pH 7.0 and 25°C); Escherichia coli [Haller 2000]

Specific activity:
- 0.0917 µmol/min/mg (at pH 8.0 and 25°C); Cutibacterium granulosum [Zhang 2021]

Function:
- metabolism (the enzyme is important in forming both acetate and propanoate); Cutibacterium granulosum [Zhang 2021]

Localisation:
- mitochondrion; Mytilus edulis [Schulz 1983]
- mitochondrion (anaerobic mitochondria); Fasciola hepatica [van Grinsven 2009]

Source tissue:
- adult; Fasciola hepatica [van Grinsven 2009]

Subunits:
- x * 54106, calculated from amino acid sequence; Escherichia coli [Haller 2000]

pH optimum:
- 6.5-7.8; Propionibacterium freudenreichii subsp. shermanii [Allen 1964]

pH range:
- 6.5-8 (the enzyme has a broad optimum between pH 6.5 and 8.0, 50% activity at pH 5.5. There is no enzymatic activity at pH 8.5); Propionibacterium freudenreichii subsp. shermanii [Schulman 1975]

Storage:
- -20°C, 0.1 M phosphate (pH 6.8) containing 0.1 mM EDTA, the enzyme is quite stable at protein concentrations greater than 1 mg/ml, approximately, a 30% loss of enzymatic activity occurs during 1 year; Propionibacterium freudenreichii subsp. shermanii [Schulman 1975]

Cloning:
- expressed in CHO cells; Fasciola hepatica [van Grinsven 2009]
- expressed in Escherichia coli BL21(DE3)pLysS cells; Cutibacterium granulosum [Zhang 2021]

Purification:
- DEAE column chromatography and TEAE cellulose column chromatography, and ammonium sulfate precipitation; Propionibacterium freudenreichii subsp. shermanii [Allen 1964]
- DEAE-cellulose column chromatography, cellulose phosphate column chromatography, ammonium sulfate fractionation, TEAE-cellulose column chromatography, and Sephadex G-200 gel filtration; Propionibacterium freudenreichii subsp. shermanii [Schulman 1975]
- His-tag affinity column chromatography; Escherichia coli [Haller 2000]
- Profinity IMAC resin column chromatography; Cutibacterium granulosum [Zhang 2021]

Enzyme: EC 2.8.3.27: propanoyl-CoA:succinate CoA transferase.
BRENDA pathways: citric acid cycle
MetaCyc pathways: (S)-lactate fermentation to propanoate, acetate and hydrogen; TCA cycle VII (acetate-producers); acetate formation from acetyl-CoA (succinate); anaerobic energy metabolism (invertebrates, mitochondrial); conversion of succinate to propanoate; pyruvate fermentation to propanoate I; succinate fermentation to butanoate
Protein:
- Cutibacterium granulosum, Cutibacterium granulosum VPI 0507, Escherichia coli, Escherichia coli 1655, Mytilus edulis, Propionibacterium freudenreichii subsp. shermanii, Propionibacterium freudenreichii subsp. shermanii 52W, Fasciola hepatica [Zhang 2021, Haller 2000, Schulz 1983, Allen 1964, Schulman 1975, van Grinsven 2009]
Names used:
- acetate:succinate CoA-transferase; Fasciola hepatica [van Grinsven 2009]
- ASCT; Fasciola hepatica [van Grinsven 2009]
- CoA transferase; Propionibacterium freudenreichii subsp. shermanii [Allen 1964]
- propionate:succinate CoA-transferase; Fasciola hepatica [van Grinsven 2009]
- propionyl CoA:succinate CoA transferase; Escherichia coli [Haller 2000]
- propionyl-CoA transferase; Mytilus edulis [Schulz 1983]
- PSCT; Fasciola hepatica [van Grinsven 2009]
- SCACT; Cutibacterium granulosum [Zhang 2021]
- SCPCT; Cutibacterium granulosum [Zhang 2021]
- succinyl-CoA: propionate CoA-transferase; Propionibacterium freudenreichii subsp. shermanii [Schulman 1975]
- succinyl-CoA:propionate CoA-transferase; Cutibacterium granulosum [Zhang 2021]
- YgfH; Escherichia coli [Haller 2000]

References:
[Zhang 2021] Zhang, B.; Lingga, C.; Bowman, C.; Hackmann, T. A new pathway for forming acetate and synthesizing ATP during fermentation in bacteria (2021), Appl. Environ. Microbiol., 87, e02959-20 .
[Haller 2000] Haller, T.; Buckel, T.; Retey, J.; Gerlt, J. Discovering new enzymes and metabolic pathways Conversion of succinate to propionate by Escherichia coli (2000), Biochemistry, 39, 4622-4629 .
[Schulz 1983] Schulz, T.K.F.; Kluytmans, J.J. Pathway of propionate synthesis in the sea mussel Mytilus edulis L. (1983), Comp. Biochem. Physiol. B, 75, 365-372 .
[Allen 1964] Allen, S.H.; Kellermeyer, R.W.; Stjernholm, R.L.; Wood, H.G. Purification and properties of enzymes involved in the propionic acid fermentation (1964), J. Bacteriol., 87, 171-187 .
[Schulman 1975] Schulman, M.; Wood, H. Succinyl-CoA propionate CoA-transferase from Propionibacterium shermanii EC 2.8.3.6 succinyl-CoA propionate CoA-transferase (1975), Methods Enzymol., 35, 235-242 .
[van Grinsven 2009] van Grinsven, K.; van Hellemond, J.; Tielens, A. Acetate succinate CoA-transferase in the anaerobic mitochondria of Fasciola hepatica (2009), Mol. Biochem. Parasitol., 164, 74-79 .